MNXR201120: UDP-N-acetyl-alpha-D-quinovosamine:NAD+ 4-dehydrogenase

Reaction: NADH + H(+) + UDP-2-acetamido-2,6-dideoxy-alpha-D-xylo-hex-4-ulose = UDP-N-acetyl-alpha-D-quinovosamine + NAD(+)
Mass and charge balanced.
Compounds:
- NADH (MNXM10; chebi:57945), C21H27N7O14P2, charge -2, SMILES NC(=O)C1=CN([C@@H]2O[C@H](COP(=O)([O-])OP(=O)([O-])OC[C@H]3O[C@@H](N4C=NC5=C4N=CN=C5N)[C@H](O)[C@@H]3O)[C@@H](O)[C@H]2O)C=CC1
- H(+) (MNXM1; mnx:PROTON), H, charge 1, SMILES [H+]
- UDP-2-acetamido-2,6-dideoxy-alpha-D-xylo-hex-4-ulose (MNXM741286; chebi:62375), C17H23N3O16P2, charge -2, SMILES CC(=O)N[C@H]1[C@@H](OP(=O)([O-])OP(=O)([O-])OC[C@H]2O[C@@H](N3C=CC(=O)NC3=O)[C@H](O)[C@@H]2O)O[C@H](C)C(=O)[C@@H]1O
- UDP-N-acetyl-alpha-D-quinovosamine (MNXM1100502; chebi:176522), C17H25N3O16P2, charge -2, SMILES CC(=O)N[C@H]1[C@@H](OP(=O)([O-])OP(=O)([O-])OC[C@H]2O[C@@H](N3C=CC(=O)NC3=O)[C@H](O)[C@@H]2O)O[C@H](C)[C@@H](O)[C@@H]1O
- NAD(+) (MNXM8; chebi:57540), C21H26N7O14P2, charge -1, SMILES NC(=O)C1=CC=C[N+]([C@@H]2O[C@H](COP(=O)([O-])OP(=O)([O-])OC[C@H]3O[C@@H](N4C=NC5=C4N=CN=C5N)[C@H](O)[C@@H]3O)[C@@H](O)[C@H]2O)=C1
EC numbers: 1.1.1.426 (UDP-N-acetyl-alpha-D-quinovosamine dehydrogenase)

The same reaction in each source database:
- KEGG R12760 (UDP-N-acetyl-alpha-D-quinovosamine:NAD+ 4-dehydrogenase): UDP-2-acetamido-4-dehydro-2,6-dideoxyglucose + NADH + H+ <=> UDP-2-acetamido-2,6-dideoxy-alpha-D-glucose + NAD+
- Rhea 68556: UDP-N-acetyl-alpha-D-quinovosamine + NAD(+) = UDP-2-acetamido-2,6-dideoxy-alpha-D-xylo-hex-4-ulose + NADH + H(+)
